Curated chemical-gene interactions, Comparative Toxicogenomics Database
Organism: Drosophila melanogaster

Effects on cell and tissue processes:
- the compound results in decreased spermatogenesis, in Spermatozoa (PMID 24973093)

Compound: monobutyl phthalate (MeSH C028577)
